Organism: Arabidopsis thaliana
EC: 3.1.1.-

Reactions catalysed
5-O-Caffeoylshikimic acid + Water => 3,4-Dihydroxy-trans-cinnamate + Shikimic acid

Function
Esterase involved in the biosynthesis of lignin. Hydrolyzes caffeoylshikimate into caffeate and shikimate. Together with 4-coumarate--CoA ligase (4CL), acts on an alternative reaction for the formation of caffeoyl-CoA and bypasses the second reaction of shikimate O-hydroxycinnamoyltransferase (HST). Accepts also 4-coumaroylshikimate as substrate, but with lower activity. According to PubMed:20345607 and PubMed:22915575, posseses monoacylglycerol O-acyltransferase, monoacylglycerol lipase and lysophospholipase activities in vitro. With the association of ACBP2, may promote the degradation of lysophosphatidylcholine and detoxify the peroxidized membrane in response to cadmium-induced oxidative stress. However these results require additional confirmation in vivo.

Enzyme or complex: Caffeoylshikimate esterase (CSE, UniProt Q9C942)